Organisms with evidence: Methylibium petroleiphilum PM1, Mycolicibacterium austroafricanum, Aquincola tertiaricarbonis, Metallosphaera sedula, Clostridium acetobutylicum, Clostridium beijerinckii, Pseudomonas simiae, Homo sapiens, Enterococcus faecalis, Clostridium kluyveri, Cupriavidus necator, Escherichia coli str. K-12 substr. MG1655, Cereibacter sphaeroides, Clostridium acetobutylicum ATCC 824, Saccharomyces cerevisiae, Arabidopsis thaliana, Methanothermococcus thermolithotrophicus
Source: MetaCyc
The source copy stores no step order; order and directions below are inferred from shared metabolites.

Reaction steps:
1. methyl tert-butyl ether + oxygen + NADH + H+ => tert-butoxymethanol + H2O + NAD+ (EC 1.14.13.M36)
   enzyme: methyl tert-butyl ether monooxygenase [Methylibium petroleiphilum PM1], encoded by mdpD (A2SP72) + mdpB (A2SP77) + mdpA (A2SP81)
2. tert-butoxymethanol + NAD+ => tert-butyl formate + NADH + H+ (EC 1.1.1.M26)
   enzyme: tert-butoxymethanol dehydrogenase [Methylibium petroleiphilum PM1], encoded by mdpE (A2SP37)
3. tert-butyl formate + H2O => tert-butyl alcohol + formate + H+ (EC 3.7.1.-)
   enzyme: tert-butyl formate deformylase [Methylibium petroleiphilum PM1], encoded by Mpe_A2443 (A2SIK9)
4. tert-butyl alcohol + oxygen + NADPH + H+ => 2-methylpropane-1,2-diol + NADP+ + H2O (EC 1.14.13.229)
   enzyme: tert-butyl alcohol hydroxylase [Methylibium petroleiphilum PM1], encoded by mdpK (A2SP35) + mdpJ (A2SP36); cofactors: a Rieske [2Fe-2S] iron-sulfur cluster
5. 2-methylpropane-1,2-diol + NAD+ => 2-hydroxy-2-methylpropanal + NADH + H+ (EC 1.1.1.400)
   enzyme: 2-methyl-propane-1,2-diol dehydrogenase [Mycolicibacterium austroafricanum], encoded by mpdB (Q3YAT3); cofactors: FAD
   enzyme: 2-methyl-propane-1,2-diol dehydrogenase, gene not recorded
6. 2-hydroxy-2-methylpropanal + NAD+ + H2O => 2-hydroxy-2-methylpropanoate + NADH + 2 H+ (EC 1.2.1.98)
   enzyme: 2-hydroxy-2-methylpropanal dehydrogenase, gene not recorded (protein 2-methyl-propane-1,2-diol dehydrogenase)
   enzyme: 2-hydroxy-2-methylpropanal dehydrogenase [Mycolicibacterium austroafricanum], encoded by mpdC (Q3YAT5)
7. ATP + 2-hydroxy-2-methylpropanoate + coenzyme A => 2-hydroxy-2-methylpropanoyl-CoA + AMP + diphosphate (EC 6.2.1.M4)
   enzyme: 2-hydroxyisobutanoate-CoA ligase [Methylibium petroleiphilum PM1], encoded by mdpP (A2SP20)
8. 2-hydroxy-2-methylpropanoyl-CoA <=> (S)-3-hydroxybutanoyl-CoA (EC 5.4.99.64)
   enzyme: 2-hydroxyisobutanoyl-CoA mutase [Aquincola tertiaricarbonis], encoded by hcmB (I3VE74) + hcmA (I3VE77); cofactors: adenosylcobalamin
9. (S)-3-hydroxybutanoyl-CoA + NAD+ <=> acetoacetyl-CoA + NADH + H+ (EC 1.1.1.35)
   enzyme: (S)-3-hydroxybutanoyl-CoA dehydrogeanse [Methylibium petroleiphilum PM1], encoded by mdpX (A2SP28)
   enzyme: (S)-3-hydroxybutyryl-CoA dehydrogenase [Metallosphaera sedula], encoded by Msed_0399 (A4YDS4)
   enzyme: hydroxybutyryl-coA dehydrogenase [Clostridium acetobutylicum], encoded by hbd (CA_C2708)
   enzyme: (S)-3-hydroxybutyryl-CoA dehydrogenase [Clostridium beijerinckii], encoded by hbd (Q8RMI3)
10. acetoacetyl-CoA + coenzyme A <=> 2 acetyl-CoA (EC 2.3.1.16, 2.3.1.9)
   enzyme: acetyl-CoA C-acetyltransferase [Pseudomonas simiae], encoded by PS417_10515 (A0A1N7U0F8)
   enzyme: acetyl-CoA acetyltransferase [Homo sapiens], encoded by ACAT1 (P24752); activated by Na+ (allosteric), K+ (allosteric)
   enzyme: acetyl-CoA C-acetyltransferase [Enterococcus faecalis], encoded by mvaE (Q9FD70); inhibited by coenzyme A (competitive)
   enzyme: acetyl-CoA acetyltransferase [Clostridium kluyveri], encoded by thlA1 (A5N3I5); cofactors: L-selenomethionine
   enzyme: acetyl-CoA C-acetyltransferase, gene not recorded (protein acetyl-CoA C-acetyltransferase monomer)
   enzyme: acetyl-CoA acetyltransferase [Cupriavidus necator], encoded by phbA (H16_A1438)
   enzyme: acetyl-CoA C-acetyltransferase [Cupriavidus necator], encoded by bktB (H16_A1445)
   enzyme: acetoacetyl-CoA β-ketothiolase [Metallosphaera sedula], encoded by Msed_0656 (A4YEH9)
   enzyme: acetoacetyl-CoA thiolase, gene not recorded
   enzyme: acetyl-CoA acetyltransferase [Escherichia coli], encoded by atoB (b2224); inhibited by acetoacetyl-CoA; located in cytosol
   enzyme: acetyl-CoA acetyltransferase [Cereibacter sphaeroides], encoded by phaA (Q3IZW1)
   enzyme: acetyl-CoA acetyltransferase [Homo sapiens], encoded by ACAT2 (Q9BWD1)
   enzyme: acetyl-CoA acetyltransferase [Clostridium acetobutylicum], encoded by thl (CA_C2873); inhibited by iodoacetamide, 5,5'-dithio-bis-2-nitrobenzoate, coenzyme A (competitive), ATP, butanoyl-CoA; located in cytosol
   enzyme: acetyl-CoA C-acetyltransferase [Methylibium petroleiphilum PM1], encoded by Mpe_A3367 (A2SL81)
   enzyme: acetyl-CoA acetyltransferase [Saccharomyces cerevisiae], encoded by ERG10 (YPL028W); located in cytoplasm
   enzyme: acetyl-CoA acetyltransferase [Arabidopsis thaliana], encoded by AACT2, AACT1
   enzyme: acetyl-CoA acetyltransferase [Methanothermococcus thermolithotrophicus], encoded by mvaE (A0A384E138)

Genes (30): mdpD, mdpB, mdpA, mdpE, Mpe_A2443, mdpK, mdpJ, mpdB, mpdC, mdpP, hcmB, hcmA, mdpX, Msed_0399, hbd, PS417_10515, ACAT1, mvaE, thlA1, phbA, bktB, Msed_0656, atoB, phaA, ACAT2, thl, Mpe_A3367, ERG10, AACT2, AACT1

The pathway described above is: methyl tert-butyl ether degradation

Identifier: PWY-7779
Synonyms: MTBE degradation
Pathway class: Carbohydrate Degradation
Expected taxonomic range: Bacteria
